sulfur disproportionation I (anaerobic) (MetaCyc pathway; reactions matched in BKMS-react)

- no enzyme assigned: sulfur(0) + H2O = sulfite + hydrogen sulfide + H+
   note: natural substrates
   ids: MetaCyc R164-RXN
Gene names in square brackets are Swiss-Prot proteins with that EC number.